Category: Hepatoma Hep3B cells
Organism: Homo sapiens
Source: UniProt tissue, tissue

Members (2):
1. DUX3, DUX5